sanggenon D
Homo sapiens, Comparative Toxicogenomics Database, MeSH C000630879

Sanggenon D results in decreased activity of protein:
- CES2 (PMID 27702666)
